Reaction: 1,2-Diacyl-3-O-galactosyl-sn-glycerol(18:0/16:1(9Z)) (MNXM1093371) + 2 H2O (WATER) = Galactosylglycerol (MNXM1102734) + (9Z)-hexadecenoate (MNXM1107900) + octadecanoate (MNXM236)
Not balanced or not checked.
Compounds:
- 1,2-Diacyl-3-O-galactosyl-sn-glycerol(18:0/16:1(9Z)) (MNXM1093371; biggM:mgdg1801619Z)
- H2O (WATER; mnx:WATER), H2O, charge 0, SMILES [H]O[H]
- Galactosylglycerol (MNXM1102734; biggM:ggl)
- (9Z)-hexadecenoate (MNXM1107900; chebi:32372), C16H29O2, charge -1, SMILES CCCCCC/C=C\CCCCCCCC(=O)[O-]
- octadecanoate (MNXM236; chebi:25629), C18H35O2, charge -1, SMILES CCCCCCCCCCCCCCCCCC(=O)[O-]

The same reaction in each source database:
- BiGG: Galactosylglycerol C9H18O8 + 2 H+ + Hexadecenoate (n-C16:1) + Octadecanoate (n-C18:0) = 2 H2O H2O + 1,2-Diacyl-3-O-galactosyl-sn-glycerol(18:0/16:1(9Z))

Names: Galactolipid acylhydrolase (MGDG)(18:0/16:1(9Z))

Source identifiers: BiGG MGDGH_STC_HDE_h
MetaNetX MNXR159654
